Possible Homo sapiens genes, matched automatically to the figure's text: TRIM25, USP1, TRAF6, MAVS, ASB3, TRIM22, TRIM31, TBK1, IRF3, TRIM37

Caption: Ubiquitin-dependent regulation of the RIG-I–MAVS antiviral signaling pathway during influenza virus infection. (A) Host-driven activation involves K63-linked ubiquitination of MAVS by TRIM22 and TRIM31, USP1-mediated deubiquitination that stabilizes RIG-I, and circRNA hsa_circ_0008085-mediated enhancement of TRAF6 expression to promote TBK1/IRF3 recruitment and type I IFN production. (B) Viral antagonists, including NS1-mediated inhibition of TRIM25 and polymerase subunit–TRIM25-dependent K48-linked ubiquitination and degradation of MAVS, together with host negative regulators such as ASB3 and TRIM37, suppress antiviral signaling. (C) Summary of the ubiquitin regulatory circuitry showing the balance between activating K63-linked ubiquitination and degradative K48-linked ubiquitination in controlling interferon responses during influenza virus infection
Paper: Post-translational modification networks as master regulators of influenza virus replication, host adaptation, and immune evasion. Chengxun Jin, et al. Front Immunol. 2026 Jun 18;17(NA). PMC13322947, F5
Pathway figure: Ubiquitin-dependent regulation of the RIG-I–MAVS antiviral signaling pathway during influenza virus infection
